Reaction: diphosphate (MNXM11) + (E)-cinnamoyl-CoA (MNXM1372622) + AMP (MNXM728294) = (E)-cinnamate (MNXM1371727) + ATP (MNXM3) + CoA (MNXM727276)
Mass and charge balanced.
Compounds:
- diphosphate (MNXM11; chebi:33019), HO7P2, charge -3, SMILES [H]OP(=O)([O-])OP(=O)([O-])[O-]
- (E)-cinnamoyl-CoA (MNXM1372622; chebi:57252), C30H38N7O17P3S, charge -4, SMILES CC(C)(COP(=O)([O-])OP(=O)([O-])OC[C@H]1O[C@@H](N2C=NC3=C2N=CN=C3N)[C@H](O)[C@@H]1OP(=O)([O-])[O-])[C@@H](O)C(=O)NCCC(=O)NCCSC(=O)/C=C/C1=CC=CC=C1
- AMP (MNXM728294; chebi:456215), C10H12N5O7P, charge -2, SMILES NC1=NC=NC2=C1N=CN2[C@@H]1O[C@H](COP(=O)([O-])[O-])[C@@H](O)[C@H]1O
- (E)-cinnamate (MNXM1371727; chebi:15669), C9H7O2, charge -1, SMILES O=C([O-])/C=C/C1=CC=CC=C1
- ATP (MNXM3; chebi:30616), C10H12N5O13P3, charge -4, SMILES NC1=NC=NC2=C1N=CN2[C@@H]1O[C@H](COP(=O)([O-])OP(=O)([O-])OP(=O)([O-])[O-])[C@@H](O)[C@H]1O
- CoA (MNXM727276; chebi:57287), C21H32N7O16P3S, charge -4, SMILES CC(C)(COP(=O)([O-])OP(=O)([O-])OC[C@H]1O[C@@H](N2C=NC3=C2N=CN=C3N)[C@H](O)[C@@H]1OP(=O)([O-])[O-])[C@@H](O)C(=O)NCCC(=O)NCCS

The same reaction in each source database:
- KEGG: ATP + trans-Cinnamate + CoA <=> AMP + Diphosphate + Cinnamoyl-CoA
- MetaCyc: trans-cinnamate + coenzyme A + ATP => (E)-cinnamoyl-CoA + AMP + diphosphate
- Rhea: (E)-cinnamate + ATP + CoA = (E)-cinnamoyl-CoA + AMP + diphosphate
- ModelSEED: ATP + CoA + (E)-Cinnamate = PPi + AMP + H+ + Cinnamoyl-CoA

Names: trans-cinnamate:CoA ligase (AMP-forming); trans-Cinnamate:CoA ligase (AMP-forming); R02255; 4-coumarate--CoA ligase
EC numbers: 6.2.1; 6.2.1.-; 6.2.1.12 (4-coumarate--CoA ligase)
Source identifiers: KEGG R02255, MetaCyc RXN-2001, Rhea 64788, ModelSEED rxn01613
MetaNetX MNXR195680
